# Type I receptor serine/threonine kinases
Class: catalytic receptor

Members:
1. activin A receptor type IL: ACVRL1 (activin A receptor like type 1)
2. activin A receptor type 1: ACVR1 (activin A receptor type 1)
3. bone morphogenetic protein receptor type IA: BMPR1A (bone morphogenetic protein receptor type 1A)
4. activin A receptor type 1B: ACVR1B (activin A receptor type 1B)
5. transforming growth factor beta receptor 1: TGFBR1 (transforming growth factor beta receptor 1)
6. bone morphogenetic protein receptor type IB: BMPR1B (bone morphogenetic protein receptor type 1B)
7. activin A receptor type 1C: ACVR1C (activin A receptor type 1C)